DPP4: innate immunity interactions
Curated in InnateDB. Organism: Homo sapiens.

Cleavage reaction involving CCL22 and DPP4 (protein cleavage; DPP4 as enzyme, CCL22 as enzyme target). chromatography technology, PMID 9933589
DPP4 interacts with KCND3 (physical association). coimmunoprecipitation, epithelial cell, embryonic kidney cell line, PMID 15911355